ACTN2 (actinin alpha 2)
Homo sapiens, CollecTRI2

Regulator class: transcription cofactor
Content: signed links from curated resources and from text mining of abstracts (ExTRI2); counts in brackets are statements of an increase or a decrease

Activated targets (1):
- IGLV2-18 (immunoglobulin lambda variable 2-18): ExTRI2; PMID 19943616

Targets with no sign in the literature, given a positive sign by the database's default rules (6):
- SCN5A (sodium voltage-gated channel alpha subunit 5): ExTRI2; PMID 35975100
- KCNA5 (potassium voltage-gated channel subfamily A member 5): ExTRI2; PMID 35975100
- KCNA4 (potassium voltage-gated channel subfamily A member 4): ExTRI2; PMID 35975100
- ADAM12 (ADAM metallopeptidase domain 12): ExTRI2; PMID 10788519
- GRIN1 (glutamate ionotropic receptor NMDA type subunit 1): ExTRI2; PMID 9009191
- GRIN2B (glutamate ionotropic receptor NMDA type subunit 2B): ExTRI2; PMID 9009191, 9454847
